EC 2.7.1.72: streptomycin 6-kinase

Reaction catalysed:
- streptomycin + ATP = streptomycin 6-phosphate + ADP + H(+)
Other names: APH(6); streptidine kinase; streptomycin 6-phosphotransferase
Comments:
- dATP can replace ATP.
- Dihydrostreptomycin, streptidine and 2-deoxystreptidine can act as acceptors.
Class: Transferases (EC 2.-.-.-) > Transferring phosphorus-containing groups (EC 2.7.-.-) > Phosphotransferases with an alcohol group as acceptor (EC 2.7.1.-)
Rhea reactions: streptomycin + ATP = streptomycin 6-phosphate + ADP + H(+) (RHEA:22268)

Swiss-Prot proteins (2 in 2 organisms):
- Streptomyces glaucescens: sph (P18622)
- Streptomyces griseus: aphD (P08077)
